Pathway figure: Possible pathways for LRP1-mediated AB uptake
Paper: The low-density lipoprotein receptor-related protein 1 and amyloid-β clearance in Alzheimer’s disease. Takahisa Kanekiyo, et al. Front Aging Neurosci. 2014;6:93. PMC4033011, F2
Possible Homo sapiens genes, matched automatically to the figure's text: LRP1, RHOA, RAC1

Caption: Possible pathways for LRP1-mediated Aβ uptake. LRP1 regulates Aβ internalization on the cell surface through several possible endocytic pathways: (1) Aβ binds to LRP1 directly for endocytosis through clathrin-dependent pathways; (2) Aβ binds to alternative cell surface receptors such as HSPG and PrPc with LRP1 directly or indirectly regulating Aβ endocytosis in a clathrin- or caveolin-dependent manner; (3) LRP1 may affect RhoA-mediated endocytic pathway for cellular Aβ uptake by regulating signal transduction pathways; (4) LRP1 controls the cytoskeleton architectures by modifying PI3K and/or FAK pathways, which may influence macropinocytosis or phagocytosis of Aβ in specific cell types. The majority of endocytosed Aβ traffics to lysosomes for subsequent degradation, whereas a small amount of Aβ can be recycled. Under some conditions, Aβ is likely to be exocytosed from the late endosomes/multi-vesicular body, which may induce propagation of Aβ aggregates. When Aβ accumulation overwhelms the capacity of lysosomes for degradation, Aβ aggregation may be induced in lysosomes.
